MNXR160209: reaction in the MetaNetX namespace

Reaction: L-glutamate 5-semialdehyde (MNXM1093051) + NAD(+) (MNXM8) + phosphate (MNXM9) = NADH (MNXM10) + L-glutamate (MNXM741173)
Not balanced or not checked.

The same reaction in each source database:
- BiGG P5CCD: L-Glutamate 5-semialdehyde + Nicotinamide adenine dinucleotide + Phosphate = L-Glutamate + H+ + Nicotinamide adenine dinucleotide - reduced
